Pathway: glycogen biosynthesis
Organism: Bacillus thuringiensis (strain Al Hakam)

Class: Glycan biosynthesis

Member: Glucose-1-phosphate adenylyltransferase, gene glgC (BALH_4431), UniProt A0RK86, EC 2.7.7.27
  alpha-D-glucose 1-phosphate + ATP + H(+) = ADP-alpha-D-glucose + diphosphate [RHEA:12120]
  Function: Involved in the biosynthesis of ADP-glucose, a building block required for the elongation reactions to produce glycogen. Catalyzes the reaction between ATP and alpha-D-glucose 1-phosphate (G1P) to produce pyrophosphate and ADP-Glc.
  Evidence for the pathway: by sequence model
